ZNHIT6: innate immunity interactions
Curated in InnateDB. Organism: Homo sapiens.

ZDHHC7 interacts with ZNHIT6 (physical association). anti tag coimmunoprecipitation, epithelial cell, embryonic kidney cell line, PMID 26186194